MNXR183520: mannosyl-oligosaccharide alpha-1,3-glucosidase

Reaction: alpha-D-glucose (MNXM1105027) + an N(4)-[alpha-D-Man-(1->2)-alpha-D-Man-(1->2)-alpha-D-Man-(1->3)-[alpha-D-Man-(1->2)-alpha-D-Man-(1->3)-[alpha-D-Man-(1->2)-alpha-D-Man-(1->6)]-alpha-D-Man-(1->6)]-beta-D-Man-(1->4)-beta-D-GlcNAc-(1->4)-beta-D-GlcNAc]-L-Asn residue (MNXM742294) = GlcMan9(GlcNAc)2-[protein] (MNXM743895) + H2O (WATER)
Mass and charge balanced.
Compounds:
- alpha-D-glucose (MNXM1105027; chebi:17925), C6H12O6, charge 0, SMILES OC[C@H]1O[C@H](O)[C@H](O)[C@@H](O)[C@@H]1O
- an N(4)-[alpha-D-Man-(1->2)-alpha-D-Man-(1->2)-alpha-D-Man-(1->3)-[alpha-D-Man-(1->2)-alpha-D-Man-(1->3)-[alpha-D-Man-(1->2)-alpha-D-Man-(1->6)]-alpha-D-Man-(1->6)]-beta-D-Man-(1->4)-beta-D-GlcNAc-(1->4)-beta-D-GlcNAc]-L-Asn residue (MNXM742294; chebi:139493), C74H122N4O57*2, charge 0, SMILES [*]N[C@@H](CC(=O)N[C@@H]1O[C@H](CO)[C@@H](O[C@@H]2O[C@H](CO)[C@@H](O[C@@H]3O[C@H](CO[C@H]4O[C@H](CO[C@H]5O[C@H](CO)[C@@H](O)[C@H](O)[C@@H]5O[C@H]5O[C@H](CO)[C@@H](O)[C@H](O)[C@@H]5O)[C@@H](O)[C@H](O[C@H]5O[C@H](CO)[C@@H](O)[C@H](O)[C@@H]5O[C@H]5O[C@H](CO)[C@@H](O)[C@H](O)[C@@H]5O)[C@@H]4O)[C@@H](O)[C@H](O[C@H]4O[C@H](CO)[C@@H](O)[C@H](O)[C@@H]4O[C@H]4O[C@H](CO)[C@@H](O)[C@H](O)[C@@H]4O[C@H]4O[C@H](CO)[C@@H](O)[C@H](O)[C@@H]4O)[C@@H]3O)[C@H](O)[C@H]2NC(C)=O)[C@H](O)[C@H]1NC(C)=O)C([*])=O
- GlcMan9(GlcNAc)2-[protein] (MNXM743895; metacycM:GlcMan9GlcNAc2-proteins), C80H132N4O62*2, charge 0, SMILES [*]N[C@@H](CC(=O)N[C@@H]1O[C@H](CO)[C@@H](O[C@@H]2O[C@H](CO)[C@@H](O[C@@H]3O[C@H](CO[C@H]4O[C@H](CO[C@H]5O[C@H](CO)[C@@H](O)[C@H](O)[C@@H]5O[C@H]5O[C@H](CO)[C@@H](O)[C@H](O)[C@@H]5O)[C@@H](O)[C@H](O[C@H]5O[C@H](CO)[C@@H](O)[C@H](O)[C@@H]5O[C@H]5O[C@H](CO)[C@@H](O)[C@H](O)[C@@H]5O)[C@@H]4O)[C@@H](O)[C@H](O[C@H]4O[C@H](CO)[C@@H](O)[C@H](O)[C@@H]4O[C@H]4O[C@H](CO)[C@@H](O)[C@H](O)[C@@H]4O[C@H]4O[C@H](CO)[C@@H](O)[C@H](O[C@H]5O[C@H](CO)[C@@H](O)[C@H](O)[C@H]5O)[C@@H]4O)[C@@H]3O)[C@H](O)[C@H]2NC(C)=O)[C@H](O)[C@H]1NC(C)=O)C([*])=O
- H2O (WATER; mnx:WATER), H2O, charge 0, SMILES [H]O[H]
EC numbers: 3.2.1.207 (mannosyl-oligosaccharide alpha-1,3-glucosidase)

The same reaction in each source database:
- MetaCyc RXN-18908: GlcMan9(GlcNAc)2-[protein] + H2O => Man9GlcNAc2-[protein]  (isomer 9A1,2,3B1,2,3) + alpha-D-glucopyranose
- ModelSEED rxn40509: H2O + GlcMan9GlcNAc2-proteins = alpha-D-Glucose + Man9GlcNAc2-proteins
